Text mining of the figure suggests these Homo sapiens genes: TSC2, IFNG, MTOR, STAT3

Caption: Schematic representation of a potential mechanism of IFN-γ- and STAT3-dependent cell growth modulated by TSC2/mTOR signaling pathway. Top, in normal unstimulated cells, tumor suppressor TSC2 inhibits mTOR/S6K1 signaling pathway and cell proliferation. Treatment with IFN-γ activates canonical STAT1 signaling, induces modest phosphorylation of STAT3, and attenuates cell proliferation. Bottom, loss of TSC2 function leads to the constitutive activation of mTOR/S6K1 and increased STAT3 activity, which are both required for abnormal cell proliferation. IFN-γ induces STAT1 activation and increases STAT3 phosphorylation. Re-expression of TSC2 or inhibition of mTOR activity inhibits IFN-γ-dependent STAT3 phosphorylation and synergizes with IFN-γ in inhibition of cell proliferation.
Paper: Signal Transducer and Activator of Transcription 3 Is Required for Abnormal Proliferation and Survival of TSC2-Deficient Cells: Relevance to Pulmonary Lymphangioleiomyomatosis. Elena A. Goncharova, et al. Mol Pharmacol. 2009 Oct;76(4):766-777. PMC2769052, F9
Pathway figure: Schematic representation of a potential mechanism of IFN-Gamma- and STAT3-dependent cell growth modulated by TSC2/mTOR signaling pathway
